Candidate Homo sapiens genes, from OCR of the figure and alias matching: TMEM37, AGO2, AGO1

Caption: Role of Argonaute (AGO) proteins in plant immunity. A, MicroRNA (miRNA)/miRNA* pair contributes to plant antibacterial immunity through two distinct AGO proteins, miR393 and miR393b*, which are induced by Pseudomonas syringae pv. tomato infection, specifically associate with AGO1 and AGO2, respectively. The miR393/AGO1 complex contributes to pathogen-associated molecular-pattern-triggered immunity by targeting TRANSPORT INHIBITOR RESPONSE1 (TIR1) and related proteins, thereby suppressing auxin signaling; the miR393*-AGO2 complex targets a Golgi-localized SNARE gene, MEMB12, resulting in increased exocytosis of antimicrobial proteins which directly confer resistance against bacteria. PR1, pathogenesis-related protein 1. B, Hierarchical and synergistic contribution of AGO proteins to plant antiviral immunity. AGO1 acts as a major antiviral RNA slicer in antiviral defense against Cucumber mosaic virus (CMV) and Turnip crinkle virus (TCV), while AGO2 functions as a surrogate of AGO1. AGO5 is known to bind to CMV-derived virus-derived siRNAs (viRNAs), although its function in antiviral defense is not clear. AGO7 has a different mode of action from AGO1 in antiviral defense against TCV. AGO2 mediates viRNA-directed defenses against Potato virus X (PVX) in Arabidopsis. Some DNA viruses are targeted by AGO4 for the methylation of viral DNAs. AGO1-associated 21- and 22-nucleotide viRNAs are also considered to be involved in antiviral defense against DNA viruses. Thickness of the lines indicates relative hierarchical contribution of each AGO protein to antiviral immunity.
Paper: Contribution of Small RNA Pathway Components in Plant Immunity. Jang-Kyun Seo, et al. Mol Plant Microbe Interact. ;26(6):617-625. PMC3752434, Fig. 2
Pathway figure: Role of Argonaute (AGO) proteins in plant immunity
